Candidate Homo sapiens genes, from OCR of the figure and alias matching: IL33, ST2, GATA3, CTNNB1, CDH1, VIM
Candidate Mus musculus genes, from OCR of the figure and alias matching: Gata3, Ctnnb1, Cdh1, Stat6, Vim

Caption: Endotype-aligned workflow linking murine induction paradigms to pathway modules and standardized readouts for causal inference in CRS/CRSwNP-like studies. To read this figure, follow the workflow from induction paradigm to dominant module, then to perturbation and the Minimal Comparability Set (MCS) plus module-matched panels for target engagement and phenotype quantification. Endotype-aligned pathway modules and standardized readouts in murine CRS/CRSwNP-like studies. To read this figure, follow the workflow from induction paradigm to dominant module, then to perturbation and the Minimal Comparability Set (MCS) plus module-matched panels for target engagement and phenotype quantification. Illustrated pathway modules include an IL-33/ST2–NF-κB alarmin module, a Type 2 (ILC2/Th2–eosinophil) module (IL-4/IL-5/IL-13; GATA3), a JAK/STAT kinase axis module (cytokine receptor signaling; pSTAT6), and a Wnt/EMT remodeling module (β-catenin; EMT markers; collagen deposition). Standardized readouts comprise histologic disease definition (lesion score; eosinophil counts; PAS goblet cell hyperplasia), module-matched molecular/cellular endpoints (e.g., Type 2 cytokines, NF-κB targets, EMT panel), and optional imaging endpoints (micro-CT for opacification/bone remodeling). Abbreviations: ILC2, group 2 innate lymphoid cell; NF-κB, nuclear factor kappa B; ST2, IL-33 receptor (IL1RL1); JAK, Janus kinase; STAT, signal transducer and activator of transcription; pSTAT6, phosphorylated STAT6; EMT, epithelial-to-mesenchymal transition; PAS, periodic acid–Schiff; micro-CT, micro-computed tomography
Paper: Chronic Rhinosinusitis with Nasal Polyps: A “Module-First” Review of Murine Models and Chemical Interventions. Yunfei Gao, et al. Molecules. 2026 Mar;31(5). PMC12985795, F2
Pathway figure: Endotype-aligned workflow linking murine induction paradigms to pathway modules and standardized readouts for causal inference in CRS/CRSwNP-like studies
